Ditrans,polycis-undecaprenyl-diphosphate synthase ((2E,6E)-farnesyl-diphosphate specific) (gene UPPS, UniProt Q5PD68, HMDBP13850); also called Ditrans,polycis-undecaprenylcistransferase, Undecaprenyl diphosphate synthase, Undecaprenyl pyrophosphate synthase, UDS, UPP synthase

Organism: Salmonella enterica subsp. enterica serovar Paratyphi A str. ATCC 9150
EC: 2.5.1.31
Specific function: Catalyzes the sequential condensation of isopentenyl diphosphate (IPP) with (2E,6E)-farnesyl diphosphate (E,E-FPP) to yield (2Z,6Z,10Z,14Z,18Z,22Z,26Z,30Z,34E,38E)-undecaprenyl diphosphate (di-trans,octa-cis-UPP). UPP is the precursor of glycosyl carrier lipid in the biosynthesis of bacterial cell wall polysaccharide components such as peptidoglycan and lipopolysaccharide.
Domains: Prenyltransf (PF01255)

Pathways
Biosynthesis of secondary metabolites (map01110); Peptidoglycan biosynthesis (map00550); Terpenoid backbone biosynthesis (map00900)

Associated metabolites
Lipopolysaccharide

Gene Ontology
Biological process: cell wall organization; peptidoglycan biosynthetic process; regulation of cell shape
Molecular function: magnesium ion binding; di-trans,poly-cis-decaprenylcistransferase activity

References
PMID 15531882